Pathway figure: Friedelin induces apoptosis in oral cancer: Insights from in vitro and in silico studies
Paper: Friedelin induces apoptosis in oral cancer: Insights from in vitro and in silico studies. Ramya Sekar, et al. J Oral Biol Craniofac Res. 2025;15(6). PMC12396587, F2
Text mining of the figure suggests these Homo sapiens genes: MTOR, CDK4, ATM, MDM2, KAT2B, XIAP, CDK6, CDKN1A, BCL2, CASP3, CDKN2A, BCL2L11, BAD, TP53, AKT1, BRCA1, BAX, TRAF1, BCL2L1, APAF1, CASP9, EP300, FOXO1, BIRC2, BIK, CASP6

Caption: Interaction network of Friedelin with key apoptotic regulators (BCL2, BAX, TP53, CASP3, CASP9) and signaling pathways (PI3K-AKT, p53) constructed using STITCH, CTD, and GeneCards, showing that TP53 is the central hub in intrinsic pathway activation
